MNXR100920: B-ketoacyl synthetase (Anteiso-C15:0)

Reaction: 5 malonyl-CoA (MNXM1106093) + (2S)-2-methylbutanoyl-CoA (MNXM1364163) + 10 NADPH (MNXM738702) = 5 CO2 (MNXM13) + Fatty acid (Anteiso-C15:0) (MNXM163380) + 10 NADP(+) (MNXM5) + 6 CoA (MNXM727276) + 4 H2O (WATER)
Not balanced or not checked.
Compounds:
- malonyl-CoA (MNXM1106093; chebi:57384), C24H33N7O19P3S, charge -5, SMILES CC(C)(COP(=O)([O-])OP(=O)([O-])OC[C@H]1O[C@@H](N2C=NC3=C2N=CN=C3N)[C@H](O)[C@@H]1OP(=O)([O-])[O-])[C@@H](O)C(=O)NCCC(=O)NCCSC(=O)CC(=O)[O-]
- (2S)-2-methylbutanoyl-CoA (MNXM1364163; chebi:88166), C26H40N7O17P3S, charge -4, SMILES CC[C@H](C)C(=O)SCCNC(=O)CCNC(=O)[C@H](O)C(C)(C)COP(=O)([O-])OP(=O)([O-])OC[C@H]1O[C@@H](N2C=NC3=C2N=CN=C3N)[C@H](O)[C@@H]1OP(=O)([O-])[O-]
- NADPH (MNXM738702; chebi:57783), C21H26N7O17P3, charge -4, SMILES NC(=O)C1=CN([C@@H]2O[C@H](COP(=O)([O-])OP(=O)([O-])OC[C@H]3O[C@@H](N4C=NC5=C4N=CN=C5N)[C@H](OP(=O)([O-])[O-])[C@@H]3O)[C@@H](O)[C@H]2O)C=CC1
- CO2 (MNXM13; chebi:16526), CO2, charge 0, SMILES O=C=O
- Fatty acid (Anteiso-C15:0) (MNXM163380; biggM:fa4)
- NADP(+) (MNXM5; chebi:58349), C21H25N7O17P3, charge -3, SMILES NC(=O)C1=CC=C[N+]([C@@H]2O[C@H](COP(=O)([O-])OP(=O)([O-])OC[C@H]3O[C@@H](N4C=NC5=C4N=CN=C5N)[C@H](OP(=O)([O-])[O-])[C@@H]3O)[C@@H](O)[C@H]2O)=C1
- CoA (MNXM727276; chebi:57287), C21H32N7O16P3S, charge -4, SMILES CC(C)(COP(=O)([O-])OP(=O)([O-])OC[C@H]1O[C@@H](N2C=NC3=C2N=CN=C3N)[C@H](O)[C@@H]1OP(=O)([O-])[O-])[C@@H](O)C(=O)NCCC(=O)NCCS
- H2O (WATER; mnx:WATER), H2O, charge 0, SMILES [H]O[H]
EC numbers: 2.3.1.41 (beta-ketoacyl-[acyl-carrier-protein] synthase I)

The same reaction in each source database:
- BiGG KAS4 (B-ketoacyl synthetase (Anteiso-C15:0)): 5 CO2 CO2 + 6 Coenzyme A + 4 H2O H2O + 10 Nicotinamide adenine dinucleotide phosphate + Fatty acid (Anteiso-C15:0) = 14 H+ + 5 Malonyl CoA C24H33N7O19P3S + 10 Nicotinamide adenine dinucleotide phosphate - reduced + 2-Methylbutanoyl-CoA
